EC 3.4.24.15: thimet oligopeptidase (BRENDA) (part 6 of 6)
Reaction: Preferential cleavage of bonds with hydrophobic residues at P1, P2 and P3' and a small residue at P1' in substrates of 5-15 residues

Protein in Geobacillus sp.: studied in [Kawasaki 2007, Sugihara 2007]; pz-A (Q4W803) [Kawasaki 2010]; pz-B (Q4W802), pz-A (Q4W803) (pz-B (Q4W802): gene pz-B; pz-A (Q4W803): gene pz-A) [Nakano 2012]
Natural substrates and products in Geobacillus sp.: Collagen + H2O -> ? (degradation by Pz peptidase A) [Kawasaki 2007]; Collagen + H2O -> ? (degradation) [Sugihara 2007]
Substrates and products in Geobacillus sp.: 4-phenylazobenzyloxycarbonyl-Pro-Leu-Gly-Pro-D-Arg + H2O -> ? [Kawasaki 2007]; Collagen + H2O -> ? (Pz peptidase A recognizes collagen-specific tripeptide units, Gly-Pro-Xaa, Pz peptidase A shares common reactions with mammalian thimet oligopeptidase and neurolysin, but has extremely low primary sequence identity to these enzymes) [Kawasaki 2007]; (7-methoxycoumarin-4-yl)-acetyl-Pro-Leu-Gly-Pro-D-Lys(2,4-dinitrophenyl) + H2O -> ? [Sugihara 2007]; Collagen + H2O -> ? (the enzyme recognizes the specific sequence Gly-Pro-Xaa of in collagen) [Sugihara 2007]; 7-methoxycoumarin-3-carboxylyl-Pro-Leu-Gly-Pro-D-Lys(2,4-dinitrophenyl) + H2O -> ? [Kawasaki 2010]
Metals and ions in Geobacillus sp.: Pz peptidase A is an intracellular M3 metallopeptidase [Kawasaki 2007]
Inhibitors (-) in Geobacillus sp.: benzyloxycarbonyl-(D,L)-Phe-PSI[PO2CH2]-(D,L)-Ala-Lys-Ser [Kawasaki 2007]; Gly-Pro-Phe-PSI[PO2CH2]-Gly-Pro-Nle (specific for neurolysin) [Sugihara 2007]; Z-(D,L)-Phe-PSI[PO2CH2]-(D,L)-Ala-Lys-Ser (specific for thimet oligopeptidase) [Sugihara 2007]; Z-(D,L)-Phe-PSI[PO2CH2]-(D,L)-Ala-Lys-Tyr (specific for thimet oligopeptidase) [Sugihara 2007]; CBZ-Phe-PSI[PO2CH2]-Ala-Lys-Ser (phosphinic peptide inhibitor) [Kawasaki 2010]; Gly-Pro-Phe-PSI[PO2CH2]-Gly-Pro-Nle (phosphinic peptide inhibitor) [Kawasaki 2010]
Ki in Geobacillus sp.: 0.0000192 mM for Gly-Pro-Phe-PSI[PO2CH2]-Gly-Pro-Nle (recombinant Pz peptidase B) [Sugihara 2007]; 0.0000378 mM for Z-(D,L)-Phe-PSI[PO2CH2]-(D,L)-Ala-Lys-Ser (recombinant Pz peptidase B) [Sugihara 2007]; 0.000043 mM for Z-(D,L)-Phe-PSI[PO2CH2]-(D,L)-Ala-Lys-Tyr (recombinant Pz peptidase B) [Sugihara 2007]; 0.0000877 mM for Z-(D,L)-Phe-PSI[PO2CH2]-(D,L)-Ala-Lys-Tyr (recombinant Pz peptidase A) [Sugihara 2007]; 0.0000889 mM for Gly-Pro-Phe-PSI[PO2CH2]-Gly-Pro-Nle (recombinant Pz peptidase A) [Sugihara 2007]; 0.0000901 mM for Z-(D,L)-Phe-PSI[PO2CH2]-(D,L)-Ala-Lys-Ser (recombinant Pz peptidase A) [Sugihara 2007]; 0.000088 mM for Gly-Pro-Phe-PSI[PO2CH2]-Gly-Pro-Nle (pH and temperature not specified in the publication) [Kawasaki 2010]; 0.00009 mM for CBZ-Phe-PSI[PO2CH2]-Ala-Lys-Ser (pH and temperature not specified in the publication) [Kawasaki 2010]
KM in Geobacillus sp.: 0.0082 mM for 7-methoxycoumarin-3-carboxylyl-Pro-Leu-Gly-Pro-D-Lys(2,4-dinitrophenyl) (pH and temperature not specified in the publication) [Kawasaki 2010]
Specific activity in Geobacillus sp.: 19.5 µmol/min/mg (purified recombinant Pz peptidase B) [Sugihara 2007]; 30.4 µmol/min/mg (purified recombinant Pz peptidase A) [Sugihara 2007]
Function in Geobacillus sp.: evolution (Pz peptidase A is an intracellular M3 metallopeptidase that is found together with Pz peptidase B in the thermophile Geobacillus collagenovorans MO-1 and recognizes collagen-specific tripeptide units (-Gly-Pro-X-). The peptidases have low homology in their primary structures, but their cleavage patterns towards peptide substrates are similar) [Nakano 2012]; evolution (Pz peptidase B is an intracellular M3 metallopeptidase that is found together with Pz peptidase A in the thermophile Geobacillus collagenovorans MO-1 and recognizes collagen-specific tripeptide units (-Gly-Pro-X-). The peptidases have low homology in their primary structures, but their cleavage patterns towards peptide substrates are similar. The enzyme thimet oligopeptidase (TOP), a mammalian enzyme, has a similar substrate specificity to the Pz peptidases but shows a much lower identity (14% at most)) [Nakano 2012]
Localisation in Geobacillus sp.: intracellular [Kawasaki 2007]
Crystal structure in Geobacillus sp.: Pz peptidase A with bound phosphine peptide inhibitor, 20 mg/ml protein in 50 mM Tris-HCl, pH 7.5, is incubated with 0.5 mM inhibitor for 24 h at 4 °C for complex formation, followed by hanging-drop vapour-diffusion method at 20°C for crystallization, mixing of 0.001 ml of protein and reservoir solution, the latter containing 12% w/v PEG 4000, 0.5 M magnesium acetate and 0.1 M Tris-HCl, pH 7.0, 5 days, cryoprotection in 14% w/v PEG 4000, 0.5 M magnesium acetate, 0.1 M TrisHCl, pH 7.0, and 10% v/v 2-propanol, X-ray diffraction structure determination and analysis at 1.80-1.90 A resolution [Kawasaki 2007]; crystallization of recombinant Pz-peptidase A in complex with two phosphinic peptide inhibitors (PPIs) and determination of the crystal structure of these complexes at 1.80-2.00 A resolution is reported. Structure of Pz-peptidase A is closed and globular. It is suggested that collagenous peptide substrates enter the tunnel at the top gateway of the closed Pz-peptidase A molecule, and reactant peptides are released from the bottom gateway after cleavage at the active site located in the center of the tunnel [Kawasaki 2010]; purified recombinant wild-type and selenomethionine-substituted enzymes, hanging-drop and sitting-drop vapour-diffusion methods, mixing of 0.002 ml of 20 mg/ml protein in 50 mM Tris-HCl, pH 7.5, in a 1:1 ratio with each of the crystallization solutions, optimal in 0.1 M bis-Tris-HCl pH 5.9, 2.3 M ammonium sulfate at 24°C, within 5 days, method optimization, ammonium sulfate after 3 days, X-ray diffraction structure determination and analysis at 1.6 A resolution [Nakano 2012]
Cloning in Geobacillus sp.: overexpression of Pz peptidase A in Escherichia coli strain BL21 (DE3) [Kawasaki 2007]; Pz peptidases A and B overexpression in Escherichia coli strain BL21(DE3) [Sugihara 2007]; for crystallization, recombinant Pz-peptidase A is purified from an Escherichia coli strain BL21 [Kawasaki 2010]; recombinant enzyme expression in Escherichia coli strain BL21 (DE3) [Nakano 2012]
Purification in Geobacillus sp.: recombinant Pz peptidase A from Escherichia coli strain BL21 (DE3) by nickel affinity chromatography [Kawasaki 2007]; recombinant Pz peptidases A and B from Escherichia coli strain BL21(DE3) by heat denaturation, anion exchange chromatography and gel filtration, 2.2fold and 8.4fold, respectively [Sugihara 2007]; recombinant enzyme from Escherichia coli strain BL21 (DE3) by anion exchange chromatography and gel filtration [Nakano 2012]
Names used in Geobacillus sp.: the enzyme belongs to the M3 peptidase family [Kawasaki 2007]; Pz peptidase A [Kawasaki 2007, Sugihara 2007, Nakano 2012]; TOP [Kawasaki 2007]; endopeptidase 24-15 [Sugihara 2007]; Pz peptidase B [Sugihara 2007, Nakano 2012]; Pz-peptidase A [Kawasaki 2010]

Protein in Gallus gallus: studied in [Barrett 1990]
Substrates and products in Gallus gallus: 2,4-dinitrophenyl-Pro-Leu-Gly-Pro-Trp-D-Lys -> ? [Barrett 1990]; 7-methoxycoumarin-3-carboxylyl-Pro-Leu-Gly-Pro-(2,4-ditritrophenyl)Lys -> ? [Barrett 1990]; 7-methoxycoumarin-3-carboxylyl-Pro-Leu-Gly-Pro-D-(N6-(2,4-dinitrophenyl))Lys + H2O -> ? [Barrett 1990]; Arg-Pro-Pro-Gly-Phe-Ser-Pro-Phe-Arg + H2O -> Arg-Pro-Pro-Gly-Phe + Ser-Pro-Phe-Arg (i.e. bradykinin, cleavage site: Phe5-Ser6) [Barrett 1990]; benzoyl-Gly-Ala-Ala-Phe-p-aminobenzoate -> benzoyl-Gly + Ala-Ala-Phe-p-aminobenzoate [Barrett 1990]; no hydrolysis of proteins [Barrett 1990]; N-acetyl-Ala-Ala-Ala -> ? [Barrett 1990]; N-acetyl-Ala-Ala-Ala-Ala -> N-acetyl-Ala + Ala-Ala-Ala [Barrett 1990]; phenylazobenzyloxycarbonyl-Pro-Leu-Gly-Pro-D-Arg -> ? [Barrett 1990]
Metals and ions in Gallus gallus: Ca2+ (restores activity after EDTA treatment) [Barrett 1990]; Cd2+ (restores activity after EDTA treatment) [Barrett 1990]; Co2+ (restores activity after EDTA treatment) [Barrett 1990]; Mn2+ (restores activity after EDTA treatment) [Barrett 1990]; Zn2+ (most effective ion in restoration of the activity after EDTA treatment) [Barrett 1990]
Activators (+) in Gallus gallus: 2-mercaptoethanol (activates at low concentrations) [Barrett 1990]; dithiothreitol (activates at low concentrations) [Barrett 1990]
Inhibitors (-) in Gallus gallus: 1,10-phenanthroline [Barrett 1990]; 5-cyano-2-nitrothiobenzoate (0.1 mM, 62% inhibition) [Barrett 1990]; diethyl dicarbonate (reversed by hydroxylamine) [Barrett 1990]; EDTA [Barrett 1990]; Fe2+ [Barrett 1990]; iodoacetate (1 mM, 22% inhibition) [Barrett 1990]; N-[1-(RS)-carboxy-3-phenylpropyl]-Ala-Ala-Tyr-p-aminobenzoate [Barrett 1990]; NEM (1 mM, 82% inhibition) [Barrett 1990]; Ni2+ [Barrett 1990]; PCMB (0.1 mM, 100% inhibition) [Barrett 1990]; tosyl-Phe-CH3Cl (0.1 mM, 15% inactivation) [Barrett 1990]; Tyr-Gly-Gly-Phe-Leu-Arg-Arg-Ile-Arg-Pro-Lys-Leu-Lys (i.e. dynorphin-(1-13)) [Barrett 1990]; Zn2+ (at high concentration) [Barrett 1990]
KM in Gallus gallus: 0.0123 mM for 7-methoxycoumarin-3-carboxylyl-Pro-Leu-Gly-Pro-D-(N6-(2,4-dinitrophenyl))Lys [Barrett 1990]; 0.0137 mM for 2,4-dinitrophenyl-Pro-Leu-Gly-Pro-Trp-D-Lys [Barrett 1990]
Source tissue in Gallus gallus: liver [Barrett 1990]
pH optimum in Gallus gallus: 8 [Barrett 1990]

Protein in Bos taurus: Pz peptidase A and B [Lessley 1990]; studied in [Cotter 2004]; THOP1 (Q1JPJ8) [Guinan 2013]
Substrates and products in Bos taurus: 4-phenylazobenzyloxycarbonyl-Pro-Leu-Gly-Pro-D-Arg -> 4-phenylazobenzyloxycarbonyl-Pro + Leu-Gly-Pro-D-Arg [Lessley 1990]; aminobenzyl-Ala-Gly-Leu-Ala-nitrobenzylamide -> aminobenzyl-Ala-Gly + Leu-Ala-nitrobenzylamide (weak) [Lessley 1990]; Asp-Arg-Val-Tyr-Ile-His-Pro-Phe + H2O -> Asp-Arg-Val-Tyr + Ile-His-Pro-Phe [Lessley 1990]; succinyl-Ala-Ala-Ala-4-nitroanilide -> succinyl-Ala-Ala + Ala-4-nitroanilide (weak) [Lessley 1990]; succinyl-Ala-Ala-Phe-4-nitroanilide -> succinyl-Ala-Ala + Phe-4-nitroanilide (weak) [Lessley 1990]; succinyl-Ala-Ala-Val-4-nitroanilide -> succinyl-Ala-Ala + Val-4-nitroanilide (weak) [Lessley 1990]
Inhibitors (-) in Bos taurus: EDTA (reactivation by metal ions) [Lessley 1990]; phosphoramidon [Lessley 1990]
Function in Bos taurus: metabolism (relationship between enzyme expression and laminar shear stress, a haemodynamic force associated with endothelium-mediated vascular homeostasis, shear stress is a positive regulator of thimet oligopeptidase in vascular endothelial cells activating the TOP promoter. Shear stress-dependent induction of the enzyme may lower MHC1 expression) [Guinan 2013]
Expression in Bos taurus: up-regulated (enzyme mRNA and protein are consistently up-regulated by shear stress, which can be completely prevented by pre-treatment of cells with either N-acetylcysteine, superoxide dismutase, or catalase, confirming ROS involvement) [Guinan 2013]
Localisation in Bos taurus: soluble [Guinan 2013]
Source tissue in Bos taurus: spermatozoon [Lessley 1990]; aorta (aortic endothelial cell culture. Enzyme is sensitive to Gialpha2/3 inhibition. Under cyclic strain conditions, level of secreted enzyme increases 2.6fold) [Cotter 2004]; endothelium (aortic endothelial cell culture. Enzyme is sensitive to Gialpha2/3 inhibition. Under cyclic strain conditions, level of secreted enzyme increases 2.6fold) [Cotter 2004]; aortic endothelial cell [Guinan 2013]; enzyme expression analysis by quantitative real-time PCR [Guinan 2013]; vascular endothelial cell [Guinan 2013]
Subunits in Bos taurus: dimer (2 * 90700, SDS-PAGE) [Lessley 1990]
Molecular weight in Bos taurus: 90700 Da (2 * 90700, SDS-PAGE) [Lessley 1990]; 184000 Da (gel filtration) [Lessley 1990]
pH optimum in Bos taurus: 7.5 [Lessley 1990]
pH range in Bos taurus: 6.5-8.5 (more than 50% of maximal activity at pH 6.5 and at pH 8.5) [Lessley 1990]
pH stability in Bos taurus: 3.5 (irreversible inactivation at or below) [Lessley 1990]
Storage in Bos taurus: 5°C or -70°C, 3 months, more than 95% of the activity is retained [Lessley 1990]
Cloning in Bos taurus: expression analysis by quantitative real-time PCR [Guinan 2013]
Names used in Bos taurus: TOP [Guinan 2013]

Protein in Bacillus licheniformis: N22 [Asdornnithee 1995]
Substrates and products in Bacillus licheniformis: 4-phenylazobenzyloxycarbonyl-Pro-Leu-Gly-Pro-Arg -> 4-phenylazobenzyloxycarbonyl-Pro-Leu + Gly-Pro-Arg (i.e. Pz-peptide) [Asdornnithee 1995]; cleaves oligopeptides at the Xaa-Gly site in Xaa-Gly-Pro [Asdornnithee 1995]; no cleavage of denatured collagen, hemoglobin and casein [Asdornnithee 1995]
Inhibitors (-) in Bacillus licheniformis: 1,10-phenanthroline [Asdornnithee 1995]; 2-mercaptoethanol [Asdornnithee 1995]; Co2+ (10 mM, complete inhibition) [Asdornnithee 1995]; Cu2+ (10 mM, complete inhibition) [Asdornnithee 1995]; EDTA [Asdornnithee 1995]; Fe3+ (10 mM, complete inhibition) [Asdornnithee 1995]; L-Cys [Asdornnithee 1995]; NaCN [Asdornnithee 1995]; Zn2+ (10 mM, complete inhibition) [Asdornnithee 1995]
Specific activity in Bacillus licheniformis: 236 µmol/min/mg [Asdornnithee 1995]
Localisation in Bacillus licheniformis: extracellular [Asdornnithee 1995]
Source tissue in Bacillus licheniformis: culture filtrate [Asdornnithee 1995]
Subunits in Bacillus licheniformis: dimer (2 * 70000, SDS-PAGE) [Asdornnithee 1995]
Molecular weight in Bacillus licheniformis: 70000 Da (2 * 70000, SDS-PAGE) [Asdornnithee 1995]; 150000 Da (gel filtration) [Asdornnithee 1995]
Temperature optimum in Bacillus licheniformis: 7.8 °C [Asdornnithee 1995]
Thermal stability in Bacillus licheniformis: 50 °C (1 h, stable) [Asdornnithee 1995]; 55 °C (1 h, rapid inactivation) [Asdornnithee 1995]

Protein in Canis lupus familiaris: studied in [Kitabgi 2006]
Natural substrates and products in Canis lupus familiaris: the enzyme is active in inactivation of neuropeptides, biological relevance, overview [Kitabgi 2006]; neuromedin N + H2O -> ? (degradation) [Kitabgi 2006]; neurotensin + H2O -> ? (degradation) [Kitabgi 2006]
Substrates and products in Canis lupus familiaris: neuromedin N + H2O -> ? (i.e. H-Lys-Ile-Pro-Tyr-Ile-Leu-OH) [Kitabgi 2006]; neurotensin + H2O -> ? (cleavage of the Arg8-Arg9 bond) [Kitabgi 2006]
Metals and ions in Canis lupus familiaris: Zn2+ (metalloendopeptidase containing a HEXXHmotif) [Kitabgi 2006]
Inhibitors (-) in Canis lupus familiaris: cPP-Ala-Ala-Tyr-pAB [Kitabgi 2006]; JMV390-1 [Kitabgi 2006]; o-phenanthroline (strong inhibition) [Kitabgi 2006]; phosphodiepryl 08 [Kitabgi 2006]; phosphodiepryl 21 [Kitabgi 2006]; phosphodiepryl 33 [Kitabgi 2006]
Localisation in Canis lupus familiaris: membrane (synaptic and smooth muscle cell membranes in brain) [Kitabgi 2006]; wide distribution [Kitabgi 2006]; synapse (synaptosomal fraction) [Kitabgi 2006]
Source tissue in Canis lupus familiaris: brain [Kitabgi 2006]; ileum (longitudinal smooth muscle membranes and circular smooth muscle membranes) [Kitabgi 2006]; wide distribution [Kitabgi 2006]; smooth muscle cell (ileum, longitudinal and circular) [Kitabgi 2006]
Names used in Canis lupus familiaris: EP 24.15 [Kitabgi 2006]

Protein in Arabidopsis thaliana: OOP (A0A1R7T3A4) [Westlake 2015]
Substrates and products in Arabidopsis thaliana: Mca-Arg-Pro-Pro-Gly-Phe-Ser-Ala-Phe-Lys (Dnp)-OH + H2O -> ? [Westlake 2015]
Inhibitors (-) in Arabidopsis thaliana: 1,4-dithiothreitol (DTT inhibits both, TOP1 and TOP2. As with TOP1, both TOP2 monomeric and dimeric fractions are inhibited by the thiol-based reductant; DTT inhibits both, TOP1 and TOP2. As with TOP1, both TOP2 monomeric and dimeric fractions are inhibited by the thiol-based reductant) [Westlake 2015]
Function in Arabidopsis thaliana: metabolism (dimerization and thiol sensitivity of the salicylic acid binding thimet oligopeptidases TOP1 and TOP2 define their functions in redox-sensitive cellular pathways. The interplay between TOP1-controlled chloroplastic events and the cytosolic TOP2 modulates the development of programmed cell death through the ROS-SA-AOX axis. TOP1 and TOP2 mediate plant responses to oxidative stress through spatially separated pathways and positions proteolysis in a network for plant response to diverse stressors, overview) [Westlake 2015]; molecular dynamics simulations and modelling [Westlake 2015]; physiological function (TOP1 and TOP2 interact with themselves and each other and their ability to associate in dimers is influenced by salicylic acid and the thiol-based reductant DTT. The interplay between TOP1-controlled chloroplastic events and the cytosolic TOP2 modulates the development of programmed cell death through the ROS-SA-AOX axis. TOP1 and TOP2 are modulators of the plant tolerance to methyl viologen (MV), and exogenous salicylic acid alleviates the toxicity of MV in top background. TOP1 and TOP2 mediate plant responses to oxidative stress through spatially separated pathways and positions proteolysis in a network for plant response to diverse stressors, overview. TOP1 and TOP2 specifically mediate plant responses to MV during early development via, at least partially, distinct pathways. Also, it suggest that TOPs do not have broad, unspecific roles in mediating plant's oxidative stress response) [Westlake 2015]
Subunits in Arabidopsis thaliana: dimer (TOP1 and TOP2 assemble in homo- and heterodimers. And TOP1 and TOP2 form transient monomers and dimers. Salicylic acid and dithiothreitol influence the dimer-monomer balance of TOP1 and TOP2) [Westlake 2015]
pH optimum in Arabidopsis thaliana: 6.5-8.5 (broad optimum) [Westlake 2015]
Cloning in Arabidopsis thaliana: recombinant expression of His-tagged enzyme TOP1 in Escherichia coli strain Bl21. Arabidopsis protoplasts are prepared and co-transformed with pairs of plasmid constructs containing the coding sequences of TOP1 or TOP2, cloned in frame with either the N-terminal or the C-terminal halves of the Renilla luciferase coding sequence (TOP1-orTOP2-NLuc and TOP1- or TOP2- CLuc). Interactions between TOPs-Luc fusions are detected by measuring luminescence released upon the restoration of luciferase enzymatic activity. Protoplasts expressing luciferase terminal fusions with known interactors MKK5 and HOPF2 [Westlake 2015]; recombinant expression of His-tagged enzyme TOP2 in Escherichia coli strain Bl21. Arabidopsis protoplasts are prepared and co-transformed with pairs of plasmid constructs containing the coding sequences of TOP1 or TOP2, cloned in frame with either the N-terminal or the C-terminal halves of the Renilla luciferase coding sequence (TOP1-orTOP2-NLuc and TOP1- or TOP2- CLuc). Interactions between TOPs-Luc fusions are detected by measuring luminescence released upon the restoration of luciferase enzymatic activity. Protoplasts expressing luciferase terminal fusions with known interactors MKK5 and HOPF2 [Westlake 2015]
Purification in Arabidopsis thaliana: recombinant His-tagged enzyme TOP1 from Escherichia coli strain Bl21 by cobalt affinity chromatography and gel filtration [Westlake 2015]; recombinant His-tagged enzyme TOP2 from Escherichia coli strain Bl21 by cobalt affinity chromatography and gel filtration [Westlake 2015]
Names used in Arabidopsis thaliana: Top1 [Westlake 2015]; Top2 [Westlake 2015]

Protein in Oryctolagus cuniculus: studied in [Tisljar 1990, Hayashi 2000]
Substrates and products in Oryctolagus cuniculus: Arg-Pro-Pro-Gly-Phe-Ser-Pro-Phe-Arg + H2O -> Arg-Pro-Pro-Gly-Phe + Ser-Pro-Phe-Arg [Hayashi 2000]
Inhibitors (-) in Oryctolagus cuniculus: EDTA [Tisljar 1990]; N-[1-(RS)-carboxy-3-phenylpropyl]-Ala-Ala-Tyr-p-aminobenzoate [Tisljar 1990]; NEM [Tisljar 1990]
Localisation in Oryctolagus cuniculus: cytosol [Hayashi 2000]
Source tissue in Oryctolagus cuniculus: muscle [Tisljar 1990]; brain (mainly in central nervous system) [Hayashi 2000]; hypothalamus (weak) [Hayashi 2000]; testis (weak) [Hayashi 2000]
Cloning in Oryctolagus cuniculus: 2.3 kb cDNA coding for a truncated enzyme of 512 amino acids, displaying the same enzymatic features as endooligopeptidase A [Hayashi 2000]
Names used in Oryctolagus cuniculus: endooligopeptidase A [Hayashi 2000]; EOPA [Hayashi 2000]

Protein in Geobacillus sp. MO-1: studied in [Kawasaki 2007, Sugihara 2007]; pz-A (Q4W803) [Kawasaki 2010]; pz-B (Q4W802), pz-A (Q4W803) (pz-B (Q4W802): gene pz-B; pz-A (Q4W803): gene pz-A) [Nakano 2012]
Natural substrates and products in Geobacillus sp. MO-1: Collagen + H2O -> ? (degradation by Pz peptidase A) [Kawasaki 2007]; Collagen + H2O -> ? (degradation) [Sugihara 2007]
Substrates and products in Geobacillus sp. MO-1: 4-phenylazobenzyloxycarbonyl-Pro-Leu-Gly-Pro-D-Arg + H2O -> ? [Kawasaki 2007]; Collagen + H2O -> ? (Pz peptidase A recognizes collagen-specific tripeptide units, Gly-Pro-Xaa, Pz peptidase A shares common reactions with mammalian thimet oligopeptidase and neurolysin, but has extremely low primary sequence identity to these enzymes) [Kawasaki 2007]; (7-methoxycoumarin-4-yl)-acetyl-Pro-Leu-Gly-Pro-D-Lys(2,4-dinitrophenyl) + H2O -> ? [Sugihara 2007]; Collagen + H2O -> ? (the enzyme recognizes the specific sequence Gly-Pro-Xaa of in collagen) [Sugihara 2007]; 7-methoxycoumarin-3-carboxylyl-Pro-Leu-Gly-Pro-D-Lys(2,4-dinitrophenyl) + H2O -> ? [Kawasaki 2010]

Protein in Mus musculus C57BL/6: C57BL/6 mice [Paschoalin 2007]; Thop1 (Q8C1A5) [Santos 2019]
Natural substrates and products in Mus musculus C57BL/6: bradykinin + H2O -> ? [Paschoalin 2007]; the enzyme is involved in angiogenesis and tumor growth, overview [Paschoalin 2007]; neurotensin + H2O -> ? [Paschoalin 2007]; gonadotrophin-releasing hormone + H2O -> ? [Santos 2019]
Substrates and products in Mus musculus C57BL/6: substrate and cleavage site specificity, overview, no activity with GFPPFRQ [Paschoalin 2007]; neurotensin + H2O -> ? (cleavage of Arg-Arg bonds) [Paschoalin 2007]

Protein in Pseudomonas aeruginosa: PA-14, gene PA4498 [Kiely 2008]
Natural substrates and products in Pseudomonas aeruginosa: the enzyme is involved in the dipeptide transport system, transcriptional Pseudomonas dipeptide regulator PA4499, psdR, negatively regulated the peptidase, PA4498, proteomic profiling of wild-type PAO1 and a PA4499 mutant strains, overview [Kiely 2008]
Activators (+) in Pseudomonas aeruginosa: the mdpA gene is induced in the presence of XPro dipeptides, such as Phe-Pro, Gly-Pro [Kiely 2008]
Cloning in Pseudomonas aeruginosa: gene PA4498, DNA and amino acid sequence determination and analysis [Kiely 2008]
Names used in Pseudomonas aeruginosa: MdpA [Kiely 2008]; metallo-dipeptidase aeruginosa [Kiely 2008]; PA4498 [Kiely 2008]

Protein in Rattus norvegicus Wistar: Thop1 (P24155) [Dalio 2012, Pereira 2013]
Natural substrates and products in Rattus norvegicus Wistar: alpha-neoendorphin + H2O -> ? [Dalio 2012]; beta-neoendorphin + H2O -> ? [Dalio 2012]; dynorphin 1-8 + H2O -> ? [Dalio 2012]; gondotropin-releasing hormone + H2O -> ? [Dalio 2012]; angiotensin I + H2O -> angiotensin-(1-7) + ? [Pereira 2013]
Substrates and products in Rattus norvegicus Wistar: (7-methoxycoumarin-4-acetyl)-Pro-Leu-Gly-Pro-dLys-(2,4-dinitrophenyl) + H2O -> ? (a fluorescent-quenched substrate) [Dalio 2012]

Protein in Bacillus licheniformis N22: N22 [Asdornnithee 1995]
Substrates and products in Bacillus licheniformis N22: 4-phenylazobenzyloxycarbonyl-Pro-Leu-Gly-Pro-Arg -> 4-phenylazobenzyloxycarbonyl-Pro-Leu + Gly-Pro-Arg (i.e. Pz-peptide) [Asdornnithee 1995]; cleaves oligopeptides at the Xaa-Gly site in Xaa-Gly-Pro [Asdornnithee 1995]; no cleavage of denatured collagen, hemoglobin and casein [Asdornnithee 1995]

Protein in Herpetomonas pessoai: studied in [Pereira 2009]
Molecular weight in Herpetomonas pessoai: 66000 Da (SDS-PAGE) [Pereira 2009]
Temperature range in Herpetomonas pessoai: 26-37 °C [Pereira 2009]
Names used in Herpetomonas pessoai: metallopeptidase [Pereira 2009]

Protein in Ovis aries: studied in [Smith 1994]
Natural substrates and products in Ovis aries: degradation of the gonadotropin-releasing hormone by the tissue of the hypothalamo-pituitary axis occurs in a two-step mechanism involving both post-proline cleaving enzyme and the metalloendopeptidase 3.4.24.15 [Smith 1994]
Substrates and products in Ovis aries: gonadotropin-releasing hormone + H2O -> peptide fragments [Smith 1994]

Protein in Mus musculus C57/BL6J: female C57BL?6J [Cyr 2010]
Natural substrates and products in Mus musculus C57/BL6J: gonadotrophin-releasing hormone + H2O -> ? [Cyr 2010]

References:
[Barrett 1990] Barrett, A.J.; Brown, M.A. Chicken liver Pz-peptidase, a thiol-dependent metallo-endopeptidase (1990), Biochem. J., 271, 701-706.
[Tisljar 1990] Tisljar, U.; Barrett, A.J. Thiol-dependent metallo-endopeptidase characteristics of Pz-peptidase in rat and rabbit (1990), Biochem. J., 267, 531-533.
[Asdornnithee 1995] Asdornnithee, S.; Himeji, E.; Akiyama, K.; Sasaki, T.; Takata, R. Isolation and characterization of Pz-peptidase from Bacillus licheniformis N22 (1995), J. Ferment. Bioeng., 79, 200-204.
[Smith 1994] Smith, A.; Tetaz, T.; Roberts, J.L.; Glucksman, M.; Clarke, I.J.; Lew, R.A. The role of EC 3.4.24.15 in the post-secretory regulation of peptide signals (1994), Biochimie, 76, 288-294.
[Lessley 1990] Lessley, B.A.; Garner, D.L. Purification and characterization of Pz-peptidase B, a neutral metalloendopeptidase from bovine spermatozoa (1990), Biol. Reprod., 43, 643-658.
[Hayashi 2000] Hayashi, M.A.F.; Portaro, F.C.V.; Tambourgi, D.V.; Sucupira, M.; Yamane, T.; Fernandes, B.L.; Ferro, E.S.; Reboucas, N.A.; de Camargo, A.C.M. Molecular and immunochemical evidences demonstrate that endooligopeptidase a is the predominant cytosolic oligopeptidase of rabbit brain (2000), Biochem. Biophys. Res. Commun., 269, 7-13.
[Cotter 2004] Cotter, E.J.; von Offenberg Sweeney, N.; Coen, P.M.; Birney, Y.A.; Glucksman, M.J.; Cahill, P.A.; Cummins, P.M. Regulation of endopeptidases EC3.4.24.15 and EC3.4.24.16 in vascular endothelial cells by cyclic strain: role of Gi protein signaling (2004), Arterioscler. Thromb. Vasc. Biol., 24, 457-463.
[Kawasaki 2007] Kawasaki, A.; Nakano, H.; Tsujimoto, Y.; Matsui, H.; Shimizu, T.; Nakatsu, T.; Kato, H.; Watanabe, K. Crystallization and preliminary X-ray crystallographic studies of Pz peptidase A from Geobacillus collagenovorans MO-1 (2007), Acta Crystallogr. Sect. F, 63, 142-144.
[Sugihara 2007] Sugihara, Y.; Kawasaki, A.; Tsujimoto, Y.; Matsui, H.; Watanabe, K. Potencies of phosphine peptide inhibitors of mammalian thimet oligopeptidase and neurolysin on two bacterial pz peptidases (2007), Biosci. Biotechnol. Biochem., 71, 594-597.
[Paschoalin 2007] Paschoalin, T.; Carmona, A.K.; Rodrigues, E.G.; Oliveira, V.; Monteiro, H.P.; Juliano, M.A.; Juliano, L.; Travassos, L.R. Characterization of thimet oligopeptidase and neurolysin activities in B16F10-Nex2 tumor cells and their involvement in angiogenesis and tumor growth (2007), Mol. Cancer, 6, 44.
[Kitabgi 2006] Kitabgi, P. Inactivation of neurotensin and neuromedin N by Zn metallopeptidases (2006), Peptides, 27, 2515-2522.
[Kiely 2008] Kiely, P.D.; O'Callaghan, J.; Abbas, A.; O'Gara, F. Genetic analysis of genes involved in dipeptide metabolism and cytotoxicity in Pseudomonas aeruginosa PAO1 (2008), Microbiology, 154, 2209-2218.
[Pereira 2009] Pereira, F.M.; Elias, C.G.; dAvila-Levy, C.M.; Branquinha, M.H.; Santos, A.L. Cysteine peptidases in Herpetomonas samuelpessoai are modulated by temperature and dimethylsulfoxide-triggered differentiation (2009), Parasitology, 136, 45-54.
[Cyr 2010] Cyr, N.E.; Kua, L.H.; Bruce, L.A.; Chadwick, J.G.; Tetel, M.J.; Wolfson, A.J. Nuclear thimet oligopeptidase is coexpressed with oestrogen receptor alpha in hypothalamic cells and regulated by oestradiol in female mice (2010), J. Neuroendocrinol., 22, 936-943.
[Kawasaki 2010] Kawasaki, A.; Nakano, H.; Hosokawa, A.; Nakatsu, T.; Kato, H.; Watanabe, K. The exquisite structure and reaction mechanism of bacterial Pz-peptidase A toward collagenous peptides: X-ray crystallographic structure analysis of PZ-peptidase a reveals differences from mammalian thimet oligopeptidase (2010), J. Biol. Chem., 285, 34972-34980.
[Nakano 2012] Nakano, H.; Hosokawa, A.; Tagawa, R.; Inaka, K.; Ohta, K.; Nakatsu, T.; Kato, H.; Watanabe, K. Crystallization and preliminary X-ray crystallographic analysis of Pz peptidase B from Geobacillus collagenovorans MO-1 (2012), Acta Crystallogr. Sect. F, 68, 757-759.
[Dalio 2012] Dalio, F.M.; Visniauskas, B.; Bicocchi, E.S.; Perry, J.C.; Freua, R.; Gesteira, T.F.; Nader, H.B.; Machado, M.F.; Tufik, S.; Ferro, E.S.; Andersen, M.L.; Toledo, C.A.; Chagas, J.R.; Oliveira, V. Acute cocaine treatment increases thimet oligopeptidase in the striatum of rat brain (2012), Biochem. Biophys. Res. Commun., 419, 724-727.
[Guinan 2013] Guinan, A.F.; Rochfort, K.D.; Fitzpatrick, P.A.; Walsh, T.G.; Pierotti, A.R.; Phelan, S.; Murphy, R.P.; Cummins, P.M. Shear stress is a positive regulator of thimet oligopeptidase (EC3.4.24.15) in vascular endothelial cells: consequences for MHC1 levels (2013), Cardiovasc. Res., 99, 545-554.
[Pereira 2013] Pereira, M.G.; Souza, L.L.; Becari, C.; Duarte, D.A.; Camacho, F.R.; Oliveira, J.A.; Gomes, M.D.; Oliveira, E.B.; Salgado, M.C.; Garcia-Cairasco, N.; Costa-Neto, C.M. Angiotensin II-independent angiotensin-(1-7) formation in rat hippocampus: involvement of thimet oligopeptidase (2013), Hypertension, 62, 879-885.
[Santos 2019] Santos, N.B.; Franco, R.D.; Camarini, R.; Munhoz, C.D.; Eichler, R.A.S.; Gewehr, M.C.F.; Reckziegel, P.; Llanos, R.P.; Dale, C.S.; Silva, V.R.O.D.; Borges, V.F.; Lima, B.H.F.; Cunha, F.Q.; Visniauskas, B.; Chagas, J.R.; Tufik, S.; Peres, F.F.; Abilio, V.C.; Florio, J.C.; Iwai, L.K.; Rioli, V.; Presoto, B.C.; Guimaraes, A.O.; Pesquero, J.B.; Bader, M.; Castro, L.M.; Ferro, E.S. Thimet oligopeptidase (EC 3.4.24.15) key functions suggested by knockout mice phenotype characterization (2019), Biomolecules, 9, 382 .
[Westlake 2015] Westlake, T.J.; Ricci, W.A.; Popescu, G.V.; Popescu, S.C. Dimerization and thiol sensitivity of the salicylic acid binding thimet oligopeptidases TOP1 and TOP2 define their functions in redox-sensitive cellular pathways (2015), Front. Plant Sci., 6, 327 .